The role of molecular genetic markers in cellular stress response
Stressful Newborn Memories: Pre-Conceptual, In Utero, and Postnatal Events. Zoe Papadopoulou, et al. Front Psychiatry. 2019;10:220. PMC6482218, F1

The role of molecular genetic markers in cellular stress response. The interconnection between genes IGF2, MBL2, MEST, NR3C1, NR3C2, TSC22D3, and BDNF in the context of stress response is shown. Membrane-bound IGF2 induction by maternal distress is associated with nuclear NR3C2 induction (). IGF2 shows similar changes in methylation levels with NR3C1 during age-related stress (), FKBP5 during the development of preterm infants (), and MEST in infertile males (). MBL2 and FKBP5 upregulation has been associated with parental-nutrition-induced stress (, ). NR3C2 and NR3C1 interact to control gene expression during stress (, ). Nuclear NR3C1 (glucocorticoid receptor) seems to be a convergence point for FKBP5 (, ), NR3C2 (, ), MEST (, ), and IGF2 () action in stress. TSC22D3 is an established glucocorticoid signaling responsive gene that is regulated by NR3C1 (, ) and an NR3C2 target (). BDNF is upregulated by IGF2 () in an Alzheimer’s disease mouse model, inhibited by NR3C1 () in neuron-like cells, and associated with high NR3C2 and low NR3C1 in high-cholesterol-diet rats (). FKBP5 elevation is associated with BDNF suppression and improved anxiety, depression, and posttraumatic stress disorder conditions (). Gene interaction analysis was performed using the Genomatix Pathway System (Genomatix.de).

Candidate Homo sapiens genes, from OCR of the figure and alias matching: IGF2, MBL2, BDNF, MEST, NR3C2, NR3C1, TSC22D3, FKBP5
